A biochemical reaction

Equation:
ATP + Nucleoside 5'-phosphate <=> AMP + 5'-Phosphonucleoside 3'-diphosphate

Compounds:
- ATP (C00002, C10H16N5O13P3)
- AMP (C00020, C10H14N5O7P)
- Nucleoside 5'-phosphate (C01117, C5H10O7PR)
- 5'-Phosphonucleoside 3'-diphosphate (C04292, C5H12O13P3R)

Substrate-product pairs:
- ATP / AMP (RC00002)
- Nucleoside 5'-phosphate / 5'-Phosphonucleoside 3'-diphosphate (RC00078)

Name of this reaction: ATP:nucleoside-5'-phosphate pyrophosphotransferase
KEGG reaction R03258

Enzymes:
- nucleotide diphosphokinase (EC 2.7.6.4)

Cross-references:
- RHEA: 12716
